Nystatin
Mus musculus, Comparative Toxicogenomics Database, MeSH D009761

Nystatin results in increased expression of mRNA:
- Clu, Cp, Fga, Fgg, Havcr1, Krt18, Krt19, Krt8, Lcn2, Spp1, Timp1, Vim (PMID 22863853)
- Il1b (PMID 16374455)

Nystatin results in increased expression of protein:
- Cd40, Cd80, Cd86, Icam1, Il1b, Il6 (PMID 16374455)

Nystatin results in increased activity of protein:
- Rel, Rela (PMID 16374455)

Interactions in context:
- Nystatin inhibits the reaction [Copper Sulfate results in increased uptake of and affects the localization of PRNP protein] (PMID 11994310)

Effects on cell and tissue processes:
- Nystatin results in decreased positive regulation of caveolin-mediated endocytosis, in Neural Stem Cells, Cell Line, Tumor (PMID 27513693)
